4-(nitroxy)butanoic acid 4-acetylaminophenyl ester
Rattus norvegicus, Comparative Toxicogenomics Database, MeSH C478738

4-(nitroxy)butanoic acid 4-acetylaminophenyl ester results in decreased expression of mRNA:
- Nos1, Nos2, Ptgs1, Ptgs2 (PMID 16172162)

4-(nitroxy)butanoic acid 4-acetylaminophenyl ester results in increased activity of protein:
- Cat (PMID 16172162)
